ZAP70: innate immunity interactions
Curated in InnateDB. Organism: Homo sapiens.

APP physically associates with ZAP70 (physical association). protein array, PMID 21832049